Organism: Homo sapiens

Receptors in cell-cell communication lists:
CD4 (T-cell surface glycoprotein CD4): listed by CellChatDB (via LIANA), CellChatDB v2, LIANA consensus, NicheNet v2, OmniPath ligrecextra; MHC-II signalling; cell-cell contact; KEGG: hsa04514; stimulation
LAG3 (Lymphocyte activation gene 3 protein): listed by ICELLNET (via LIANA), ICELLNET v2, LIANA consensus, NicheNet v2; Checkpoint: Lag3; PMID 26927206, 22437870

Ligand: HLA-DRB4
Protein name: HLA class II histocompatibility antigen, DR beta 4 chain